Organism: Homo sapiens
Source: iPTMnet

Substrates (phosphorylation sites) (3):
- AP1M1 (adaptor related protein complex 1 subunit mu 1): T144 (SIGNOR); PMID 11877461
- AP2M1 (adaptor related protein complex 2 subunit mu 1): T156 (neXtProt); T156 (SIGNOR); T156 (UniProt); PMID 11877457, 11877461
- NUMB (NUMB endocytic adaptor protein): T102 (neXtProt); T102 (SIGNOR); T102 (UniProt); PMID 18657069

Enzyme: AAK1 (AP2 associated kinase 1)
